Pathway: mitochondrial fatty acid beta-oxidation
Organism: Bos taurus (Bovine)

Class: Lipid metabolism

Member: Medium-chain specific acyl-CoA dehydrogenase, mitochondrial, gene ACADM, UniProt Q3SZB4, EC 1.3.8.7
  a medium-chain 2,3-saturated fatty acyl-CoA + oxidized [electron-transfer flavoprotein] + H(+) => a medium-chain (2E)-enoyl-CoA + reduced [electron-transfer flavoprotein] [RHEA:14477]
  pentanoyl-CoA + oxidized [electron-transfer flavoprotein] + H(+) => (2E)-pentenoyl-CoA + reduced [electron-transfer flavoprotein] [RHEA:43456]
  hexanoyl-CoA + oxidized [electron-transfer flavoprotein] + H(+) => (2E)-hexenoyl-CoA + reduced [electron-transfer flavoprotein] [RHEA:43464]
  octanoyl-CoA + oxidized [electron-transfer flavoprotein] + H(+) => (2E)-octenoyl-CoA + reduced [electron-transfer flavoprotein] [RHEA:48180]
  decanoyl-CoA + oxidized [electron-transfer flavoprotein] + H(+) => (2E)-decenoyl-CoA + reduced [electron-transfer flavoprotein] [RHEA:48176]
  dodecanoyl-CoA + oxidized [electron-transfer flavoprotein] + H(+) => (2E)-dodecenoyl-CoA + reduced [electron-transfer flavoprotein] [RHEA:47296]
  tetradecanoyl-CoA + oxidized [electron-transfer flavoprotein] + H(+) => (2E)-tetradecenoyl-CoA + reduced [electron-transfer flavoprotein] [RHEA:47316]
  oxidized [electron-transfer flavoprotein] + hexadecanoyl-CoA + H(+) => (2E)-hexadecenoyl-CoA + reduced [electron-transfer flavoprotein] [RHEA:43448]
  Cofactors: FAD
  Location: Mitochondrion matrix
  Evidence for the pathway: by similarity
Member: Short-chain specific acyl-CoA dehydrogenase, mitochondrial, gene ACADS, UniProt Q3ZBF6, EC 1.3.8.1
  a short-chain 2,3-saturated fatty acyl-CoA + oxidized [electron-transfer flavoprotein] + H(+) => a short-chain (2E)-enoyl-CoA + reduced [electron-transfer flavoprotein] [RHEA:47196] PMID:6712627
  butanoyl-CoA + oxidized [electron-transfer flavoprotein] + H(+) => (2E)-butenoyl-CoA + reduced [electron-transfer flavoprotein] [RHEA:24004] PMID:6712627
  pentanoyl-CoA + oxidized [electron-transfer flavoprotein] + H(+) => (2E)-pentenoyl-CoA + reduced [electron-transfer flavoprotein] [RHEA:43456] PMID:6712627
  hexanoyl-CoA + oxidized [electron-transfer flavoprotein] + H(+) => (2E)-hexenoyl-CoA + reduced [electron-transfer flavoprotein] [RHEA:43464] PMID:6712627
  Cofactors: FAD
  Location: Mitochondrion matrix
  Function: Short-chain specific acyl-CoA dehydrogenase is one of the acyl-CoA dehydrogenases that catalyze the first step of mitochondrial fatty acid beta-oxidation, an aerobic process breaking down fatty acids into acetyl-CoA and allowing the production of energy from fats. The first step of fatty acid beta-oxidation consists in the removal of one hydrogen from C-2 and C-3 of the straight-chain fatty acyl-CoA thioester, resulting in the formation of trans-2-enoyl-CoA (By similarity). Among the different mitochondrial acyl-CoA dehydrogenases, short-chain specific acyl-CoA dehydrogenase acts specifically on acyl-CoAs with saturated 4 to 6 carbons long primary chains (PubMed:6712627).
  Evidence for the pathway: by similarity
Member: Short/branched chain specific acyl-CoA dehydrogenase, mitochondrial, gene ACADSB, UniProt Q5EAD4, EC 1.3.8.1, 1.3.8.5
  a short-chain 2,3-saturated fatty acyl-CoA + oxidized [electron-transfer flavoprotein] + H(+) => a short-chain (2E)-enoyl-CoA + reduced [electron-transfer flavoprotein] [RHEA:47196]
  2-methylbutanoyl-CoA + oxidized [electron-transfer flavoprotein] + H(+) => (2E)-2-methylbut-2-enoyl-CoA + reduced [electron-transfer flavoprotein] [RHEA:43780]
  (2S)-2-methylbutanoyl-CoA + oxidized [electron-transfer flavoprotein] + H(+) => (2E)-2-methylbut-2-enoyl-CoA + reduced [electron-transfer flavoprotein] [RHEA:48256]
  (2R)-2-methylbutanoyl-CoA + oxidized [electron-transfer flavoprotein] + H(+) => ethylacryloyl-CoA + reduced [electron-transfer flavoprotein] [RHEA:65296]
  2-methylpropanoyl-CoA + oxidized [electron-transfer flavoprotein] + H(+) => 2-methylpropenoyl-CoA + reduced [electron-transfer flavoprotein] [RHEA:44180]
  valproyl-CoA + oxidized [electron-transfer flavoprotein] + H(+) => (2E)-2-propylpent-2-enoyl-CoA + reduced [electron-transfer flavoprotein] [RHEA:65344]
  butanoyl-CoA + oxidized [electron-transfer flavoprotein] + H(+) => (2E)-butenoyl-CoA + reduced [electron-transfer flavoprotein] [RHEA:24004]
  hexanoyl-CoA + oxidized [electron-transfer flavoprotein] + H(+) => (2E)-hexenoyl-CoA + reduced [electron-transfer flavoprotein] [RHEA:43464]
  Cofactors: FAD
  Location: Mitochondrion matrix
  Evidence for the pathway: by similarity
Member: Very long-chain specific acyl-CoA dehydrogenase, mitochondrial, gene ACADVL, UniProt P48818, EC 1.3.8.9, 1.3.8.8
  a long-chain 2,3-saturated fatty acyl-CoA + oxidized [electron-transfer flavoprotein] + H(+) => a long-chain (2E)-enoyl-CoA + reduced [electron-transfer flavoprotein] [RHEA:17721]
  a very-long-chain 2,3-saturated fatty acyl-CoA + oxidized [electron-transfer flavoprotein] + H(+) => a very-long-chain (2E)-enoyl-CoA + reduced [electron-transfer flavoprotein] [RHEA:19181]
  tetracosanoyl-CoA + oxidized [electron-transfer flavoprotein] + H(+) => (2E)-tetracosenoyl-CoA + reduced [electron-transfer flavoprotein] [RHEA:47232]
  docosanoyl-CoA + oxidized [electron-transfer flavoprotein] + H(+) => (2E)-docosenoyl-CoA + reduced [electron-transfer flavoprotein] [RHEA:47228]
  eicosanoyl-CoA + oxidized [electron-transfer flavoprotein] + H(+) => (2E)-eicosenoyl-CoA + reduced [electron-transfer flavoprotein] [RHEA:47236]
  octadecanoyl-CoA + oxidized [electron-transfer flavoprotein] + H(+) => (2E)-octadecenoyl-CoA + reduced [electron-transfer flavoprotein] [RHEA:47240]
  oxidized [electron-transfer flavoprotein] + hexadecanoyl-CoA + H(+) => (2E)-hexadecenoyl-CoA + reduced [electron-transfer flavoprotein] [RHEA:43448]
  tetradecanoyl-CoA + oxidized [electron-transfer flavoprotein] + H(+) => (2E)-tetradecenoyl-CoA + reduced [electron-transfer flavoprotein] [RHEA:47316]
  dodecanoyl-CoA + oxidized [electron-transfer flavoprotein] + H(+) => (2E)-dodecenoyl-CoA + reduced [electron-transfer flavoprotein] [RHEA:47296]
  (13Z)-docosenoyl-CoA + oxidized [electron-transfer flavoprotein] + H(+) => (2E,13Z)-docosadienoyl-CoA + reduced [electron-transfer flavoprotein] [RHEA:83051]
  (11Z)-eicosenoyl-CoA + oxidized [electron-transfer flavoprotein] + H(+) => (2E,11Z)-eicosadienoyl-CoA + reduced [electron-transfer flavoprotein] [RHEA:83055]
  oxidized [electron-transfer flavoprotein] + (9Z)-octadecenoyl-CoA + H(+) => (2E,9Z)-octadecadienoyl-CoA + reduced [electron-transfer flavoprotein] [RHEA:47300]
  (7Z)-hexadecenoyl-CoA + oxidized [electron-transfer flavoprotein] + H(+) => (2E,7Z)-hexadecadienoyl-CoA + reduced [electron-transfer flavoprotein] [RHEA:47432]
  (5Z)-tetradecenoyl-CoA + oxidized [electron-transfer flavoprotein] + H(+) => (2E,5Z)-tetradecadienoyl-CoA + reduced [electron-transfer flavoprotein] [RHEA:47448]
  (11Z)-octadecenoyl-CoA + oxidized [electron-transfer flavoprotein] + H(+) => (2E,11Z)-octadecadienoyl-CoA + reduced [electron-transfer flavoprotein] [RHEA:83023]
  (9Z)-hexadecenoyl-CoA + oxidized [electron-transfer flavoprotein] + H(+) => (2E,9Z)-hexadecadienoyl-CoA + reduced [electron-transfer flavoprotein] [RHEA:47304]
  (7Z)-tetradecenoyl-CoA + oxidized [electron-transfer flavoprotein] + H(+) => (2E,7Z)-tetradecadienoyl-CoA + reduced [electron-transfer flavoprotein] [RHEA:82939]
  (5Z)-dodecenoyl-CoA + oxidized [electron-transfer flavoprotein] + H(+) => (2E,5Z)-dodecadienoyl-CoA + reduced [electron-transfer flavoprotein] [RHEA:82951]
  (6Z)-hexadecenoyl-CoA + oxidized [electron-transfer flavoprotein] + H(+) => (2E,6Z)-hexadecadienoyl-CoA + reduced [electron-transfer flavoprotein] [RHEA:83155]
  (4Z)-tetradecenoyl-CoA + oxidized [electron-transfer flavoprotein] + H(+) => (2E,4Z)-tetradecadienoyl-CoA + reduced [electron-transfer flavoprotein] [RHEA:83159]
  (6Z)-octadecenoyl-CoA + oxidized [electron-transfer flavoprotein] + H(+) => (2E,6Z)-octadecadienoyl-CoA + reduced [electron-transfer flavoprotein] [RHEA:83207]
  (4Z)-hexadecenoyl-CoA + oxidized [electron-transfer flavoprotein] + H(+) => (2E,4Z)-hexadecadienoyl-CoA + reduced [electron-transfer flavoprotein] [RHEA:83223]
  (11Z)-docosenoyl-CoA(4-) + oxidized [electron-transfer flavoprotein] + H(+) => (2E,11Z)-docosadienoyl-CoA + reduced [electron-transfer flavoprotein] [RHEA:83291]
  (9Z)-eicosenoyl-CoA + oxidized [electron-transfer flavoprotein] + H(+) => (2E,9Z)-eicosadienoyl-CoA + reduced [electron-transfer flavoprotein] [RHEA:83335]
  (7Z)-octadecenoyl-CoA + oxidized [electron-transfer flavoprotein] + H(+) => (2E,7Z)-octadecadienoyl-CoA + reduced [electron-transfer flavoprotein] [RHEA:83371]
  (5Z)-hexadecenoyl-CoA + oxidized [electron-transfer flavoprotein] + H(+) => (2E,5Z)-hexadecadienoyl-CoA + reduced [electron-transfer flavoprotein] [RHEA:83387]
  (9Z,12Z)-octadecadienoyl-CoA + oxidized [electron-transfer flavoprotein] + H(+) => (2E,9Z,12Z)-octadecatrienoyl-CoA + reduced [electron-transfer flavoprotein] [RHEA:48188]
  (7Z,10Z)-hexadecadienoyl-CoA + oxidized [electron-transfer flavoprotein] + H(+) => (2E,7Z,10Z)-hexadecatrienoyl-CoA + reduced [electron-transfer flavoprotein] [RHEA:84463]
  (5Z,8Z)-tetradecadienoyl-CoA + oxidized [electron-transfer flavoprotein] + H(+) => (2E,5Z,8Z)-tetradecatrienoyl-CoA + reduced [electron-transfer flavoprotein] [RHEA:84467]
  (6Z)-dodecenoyl-CoA + oxidized [electron-transfer flavoprotein] + H(+) => (2E,6Z)-dodecadienoyl-CoA + reduced [electron-transfer flavoprotein] [RHEA:84471]
  (4Z)-decenoyl-CoA(4-) + oxidized [electron-transfer flavoprotein] + H(+) => (2E,4Z)-decadienoyl-CoA + reduced [electron-transfer flavoprotein] [RHEA:84475]
  (9Z,12Z,15Z)-octadecatrienoyl-CoA + oxidized [electron-transfer flavoprotein] + H(+) => (2E,9Z,12Z,15Z)-octadecatetraenoyl-CoA + reduced [electron-transfer flavoprotein] [RHEA:84595]
  (7Z,10Z,13Z)-hexadecatrienoyl-CoA + oxidized [electron-transfer flavoprotein] + H(+) => (2E,7Z,10Z,13Z)-hexadecatetraenoyl-CoA + reduced [electron-transfer flavoprotein] [RHEA:84599]
  (5Z,8Z,11Z)-tetradecatrienoyl-CoA + oxidized [electron-transfer flavoprotein] + H(+) => (2E,5Z,8Z,11Z)-tetradecatetraenoyl-CoA + reduced [electron-transfer flavoprotein] [RHEA:84603]
  (6Z,9Z)-dodecadienoyl-CoA + oxidized [electron-transfer flavoprotein] + H(+) => (2E,6Z,9Z)-dodecatrienoyl-CoA + reduced [electron-transfer flavoprotein] [RHEA:84607]
  (4Z,7Z)-decadienoyl-CoA + oxidized [electron-transfer flavoprotein] + H(+) => (2E,4Z,7Z)-decatrienoyl-CoA + reduced [electron-transfer flavoprotein] [RHEA:84611]
  (6Z,9Z,12Z)-octadecatrienoyl-CoA + oxidized [electron-transfer flavoprotein] + H(+) => (2E,6Z,9Z,12Z)-octadecatetraenoyl-CoA + reduced [electron-transfer flavoprotein] [RHEA:84619]
  (4Z,7Z,10Z)-hexadecatrienoyl-CoA + oxidized [electron-transfer flavoprotein] + H(+) => (2E,4Z,7Z,10Z)-hexadecatetraenoyl-CoA + reduced [electron-transfer flavoprotein] [RHEA:84623]
  (6Z,9Z,12Z,15Z)-octadecatetraenoyl-CoA + oxidized [electron-transfer flavoprotein] + H(+) => (2E,6Z,9Z,12Z,15Z)-octadecapentaenoyl-CoA + reduced [electron-transfer flavoprotein] [RHEA:85107]
  (4Z,7Z,10Z,13Z)-hexadecatetraenoyl-CoA + oxidized [electron-transfer flavoprotein] + H(+) => (2E,4Z,7Z,10Z,13Z)-hexadecapentaenoyl-CoA + reduced [electron-transfer flavoprotein] [RHEA:85123]
  Cofactors: FAD
  Location: Mitochondrion inner membrane; Peripheral membrane protein
  Function: Catalyzes the first of the four reactions of the mitochondrial fatty acid beta-oxidation (FAO) pathway, which consists in the proR-proR stereospecific alpha, beta-dehydrogenation of fatty acyl-CoA thioesters using the electron transfer flavoprotein (ETF) as their physiologic electron acceptor, resulting in the formation of trans-2-enoyl-CoA ((2E)-enoyl-CoA). The mitochondrial FAO pathway is the major energy-producing process in tissues and is performed through cycles of four consecutive reactions. Each FAO cycle shortens the fatty acyl-CoA by two carbons, yielding one acetyl-CoA (for the citric acid cycle), one FADH(2), and one NADH (which donate electrons to the respiratory chain for ATP production). Among the different mitochondrial acyl-CoA dehydrogenases, very long-chain specific acyl-CoA dehydrogenase acts specifically on fatty acyl-CoAs with saturated 12 to 24 carbons long primary chains, but can also catalyze monounsaturated fatty acids such as oleate ((9Z)-octadecenoate), (9Z)-hexadecenoate, and others. In addition, based on its established catalytic mechanism, and combined genetic interaction or mutant phenotype evidence, it is predicted to act also on substrates that have not been tested experimentally but are metabolized by mitochondrial FAO, including long-chain unsaturated fatty acids such as linoleate (9Z,12Z-octadecadienoate), linolenate (9Z,12Z,15Z-octadecatrienoate), and others. Among the different mitochondrial acyl-CoA dehydrogenases, its FAO activity overlaps with that of ACAD9 and ACADL, but plays a primary role in tissues where it is the main long-chain ACAD expressed.
  Evidence for the pathway: by similarity
